Phenazine biosynthesis: steps and enzymes across species

Class: Antibiotic biosynthesis. Curated in 5 organisms.

Members:
- Dihydrophenazinedicarboxylate synthase (EC 1.10.3.16), 3 proteins: (1R,6R)-1,4,5,5a,6,9-hexahydrophenazine-1,6-dicarboxylate + O2 = (1R,10aS)-1,4,10,10a-tetrahydrophenazine-1,6-dicarboxylate + H2O2; (1R,10aS)-1,4,10,10a-tetrahydrophenazine-1,6-dicarboxylate + O2 = (5aS)-5,5a-dihydrophenazine-1,6-dicarboxylate + H2O2; (1R,10aS)-1,4,10,10a-tetrahydrophenazine-1-carboxylate + O2 = (10aS)-10,10a-dihydrophenazine-1-carboxylate + H2O2; (1R)-1,4,5,10-tetrahydrophenazine-1-carboxylate + O2 = (10aS)-10,10a-dihydrophenazine-1-carboxylate + H2O2
- Anthranilate synthase, phenazine specific (EC 4.1.3.27), 2 proteins: chorismate + L-glutamine = anthranilate + pyruvate + L-glutamate + H(+)
- Probable phospho-2-dehydro-3-deoxyheptonate aldolase (EC 2.5.1.54), 2 proteins: D-erythrose 4-phosphate + phosphoenolpyruvate + H2O = 7-phospho-2-dehydro-3-deoxy-D-arabino-heptonate + phosphate
- Trans-2,3-dihydro-3-hydroxyanthranilate isomerase (EC 5.3.3.17), 2 proteins: (5S,6S)-6-amino-5-hydroxycyclohexa-1,3-diene-1-carboxyate = (1R,6S)-6-amino-5-oxocyclohex-2-ene-1-carboxylate
- Phenazine biosynthesis protein PhzA1, 1 protein
- Phenazine biosynthesis protein PhzA2, 1 protein
- Phenazine biosynthesis protein PhzB1, 1 protein
- Phenazine biosynthesis protein PhzB2, 1 protein
- Phenazine biosynthesis protein PhzD1 (EC 3.3.2.15), 1 protein: (2S)-2-amino-4-deoxychorismate + H2O = (5S,6S)-6-amino-5-hydroxycyclohexa-1,3-diene-1-carboxyate + pyruvate
- Phenazine biosynthesis protein PhzD2 (EC 3.3.2.15), 1 protein: (2S)-2-amino-4-deoxychorismate + H2O = (5S,6S)-6-amino-5-hydroxycyclohexa-1,3-diene-1-carboxyate + pyruvate
- Probable isochorismatase (EC 3.3.2.1), 1 protein: isochorismate + H2O = (2S,3S)-2,3-dihydroxy-2,3-dihydrobenzoate + pyruvate
- Phenazine biosynthesis protein PhzD (EC 3.3.2.15), 1 protein: (2S)-2-amino-4-deoxychorismate + H2O = (5S,6S)-6-amino-5-hydroxycyclohexa-1,3-diene-1-carboxyate + pyruvate
- 5,10-dihydrophenazine-1-carboxylate 9-dimethylallyltransferase (EC 2.5.1.121), 1 protein: 5,10-dihydrophenazine 1-carboxylate + dimethylallyl diphosphate = 5,10-dihydro-9-dimethylallylphenazine 1-carboxylate + diphosphate
